UBX2 (SGD:S000004475)
Organism: Saccharomyces cerevisiae S288C
Type: Gene Ontology causal activity model

Annotated activities:
- UBX2 acts in ERAD pathway [PMID 16919153]
- UBX2 acts in proteasome-mediated ubiquitin-dependent protein catabolic process [PMID 15258615]
- UBX2 acts in mitochondria-associated ubiquitin-dependent protein catabolic process [PMID 32118579]
- UBX2 acts in lipid droplet organization [PMID 22454508]
- UBX2 acts in mitochondrial protein processing [PMID 31118508]
- UBX2 has protein-macromolecule adaptor activity; input CDC48 [PMID 16179952]
- UBX2 has protein-macromolecule adaptor activity; input UFD1 [PMID 16179952]
- UBX2 has protein-macromolecule adaptor activity; input SSM4 [PMID 16179952]
- UBX2 has protein-macromolecule adaptor activity; input HRD1 [PMID 16179952]
- UBX2 has protein-macromolecule adaptor activity [PMID 31118508]
Other statements:
- UBX2 (located in endoplasmic reticulum membrane) [PMID 16179952]
- UBX2 (located in endoplasmic reticulum) [PMID 26928762]
- UBX2 (located in lipid droplet) [PMID 24868093]
- UBX2 (located in mitochondrial outer membrane) [PMID 16407407]
- UBX2 (located in plasma membrane) [PMID 16179953]
- UBX2 (part of Doa10p ubiquitin ligase complex) [PMID 16873066]
- UBX2 (part of Hrd1p ubiquitin ligase ERAD-L complex) [PMID 16873065]